Endothelial ion signaling at the myo-endothelial projection (MEP)
The Emerging Role of Endothelial Ion Channels in the Control of Human Microcirculation. Francesco Moccia, et al. Int J Mol Sci. 2026 Feb;27(3). PMC12898815, F3

Endothelial ion signaling at the myo-endothelial projection (MEP). Myoendothelial projections (MEPs) are endothelial cell extensions that traverse the internal elastic lamina towards an adjacent vascular smooth muscle cell (VSMC). Additionally, homocellular gap junctions allow the bidirectional transfer of electrical and chemical signals between adjacent endothelial cells and VSMCs. MEPs represent a specialized signaling microdomain site in which myo-endothelial gap junction (MEGJs) enable the transfer of electrical (e.g., hyperpolarization, −ΔVM) and chemical (e.g., InsP3 and/or Ca2+) signals. MEPs are structurally and functionally more prominent within the walls of peripheral resistance arterioles than in conduit arteries. At MEPs, Transient Receptor Potential Vanilloid family member 4 (TRPV4), intermediate-conductance Ca2+-activated K+ (IKCa) channels, and inositol 1,4,5-trisphosphate receptors (InsP3Rs) are spatially organized into signaling complexes that elicit endothelial cell hyperpolarization (−ΔVM) in response to vasodilator agonists [6,52,53]. The signaling pathway whereby GqPCRs activate InsP3Rs and TRPV4 channels has been illustrated in Figure 1. IKCa channels cluster at MEPs, while SKCa channels are primarily located at the cell periphery. ER Ca2+ release through InsP3Rs and extracellular Ca2+ entry through TRPV4 channels provide the primary source of Ca2+ for the recruitment of SKCa/IKCa channels. Endothelial-dependent hyperpolarization (−ΔVM) is then transmitted to overlying VSMC through MEGJs, thereby reducing the open probability of voltage-gated L-type Ca2+ channels and inducing relaxation. Endothelial-dependent hyperpolarization can also be contributed by the Ca2+-activated Cl− channel, TMEM16A, while TRPC3 provides an additional pathway for Ca2+ entry [6,40,52,53,54,55]
